Organism: Escherichia coli K-12
EC: 4.1.2.50
Copies in the complex: 6

Reactions catalysed:
7,8-dihydroneopterin 3'-triphosphate + Water => Acetaldehyde + Triphosphate + 2 Hydrogen Ion + 6-Carboxy-5,6,7,8-tetrahydropterin

Function:
Coenzyme transport and metabolism. Catalyzes the conversion of 7,8-dihydroneopterin triphosphate (H2NTP) to 6-carboxy-5,6,7,8-tetrahydropterin (CPH4) and acetaldehyde. Can also convert 6-pyruvoyltetrahydropterin (PPH4) and sepiapterin to CPH4; these 2 compounds are probably intermediates in the reaction from H2NTP.

Enzyme or complex: 6-carboxy-5,6,7,8-tetrahydropterin synthase (queD, UniProt P65870)